Naaa (MGI:MGI:1914361)
Organism: Mus musculus
Type: Gene Ontology causal activity model

Annotated activities:
- Naaa has hydrolase activity, acting on carbon-nitrogen (but not peptide) bonds [sequence orthology: GO_REF:0000008]
Other statements:
- Naaa (located in cytoplasm) [sequence orthology: GO_REF:0000008]
- Naaa (located in lysosome) [direct assay: PMID 29514215]